Compound: Sulfotep
KEGG compound C18691

Properties
- Formula: C8H20O5P2S2
- Exact mass: 322.0227
- Mol weight: 322.32

Classification
- Pesticides > Pesticides > Insecticides > Organophosphorus insecticides

Cross-references
- CAS: 3689-24-5
- PubChem: 124489365
- ChEBI: 229925 38945
